TAB2: innate immunity interactions
Curated in InnateDB. Organism: Homo sapiens.

APP physically associates with TAB2 (physical association). protein array, PMID 21832049
MAP3K7IP2 physically associates with ZBTB16 (physical association). coimmunoprecipitation, epithelial cell, embryonic kidney cell line, PMID 21988832